Text mining of the figure suggests these Homo sapiens genes: MAPK8, MAPK9, MAPK10, JAK1, JAK2, JAK3, TYK2, BID, SOAT1, STAT1, STAT2, STAT3, STAT4, STAT6, STAT5A, STAT5B, CRK, MAPK14, MAPK1, AIMP2, GRAP2, AHSA1, POLDIP2, MAPK11, MAPK12, MAPK13, AKT1, AKT2, AKT3, MAPK3, AIFM1, GSK3A, GSK3B

Caption: The anti-apoptotic signaling pathways are involved in the neuroprotection of inhalational anesthetics against cerebral ischemia.Note: Inhalational anesthetics exerts anti-apoptotic effects through several classical apoptotic pathways: 1) isoflurane preconditioning activates the p38- MAPK pathway, which subsequently inhibits cell apoptosis and promotes cell survival; 2) sevoflurane preconditioning attenuates neuronal apoptosis by decreasing the activation of caspase 3 and AIF, and thus robustly suppresses pro-apoptotic protein and increases anti-apoptotic protein in Bcl-2 super family; 3) sevoflurane preconditioning attenuates the activation of JNK and p53 pathway; 4) inhalational anesthetic proconditioning reduces the expression of Bax, which can induce neuronal apoptosis after ischemia; 5) sevoflurane postconditioning increases JAK-STAT signaling, which is an anti-apoptotic pathway; 6) isoflurane postconditioning increases the phosphorylation of GSK3β to exert the anti-apoptotic effect. MAPK: Mitogen-activated protein kinases; AIF: apoptosis inducing factor; JNK: c-Jun N-terminal kinases; (p-) STAT: (phosphorylated) signal transducer and activator of transcription; (p-) GSK3β: (phosphorylated) glycogen synthase kinase3β; JAK: Janus kinase; Cas9: caspase9.
Paper: Paradigms and mechanisms of inhalational anesthetics mediated neuroprotection against cerebral ischemic stroke. Hailian Wang, et al. Med Gas Res. 2016 Oct-Dec;6(4):194-205. PMC5223310, F2
Pathway figure: Paradigms and mechanisms of inhalational anesthetics mediated neuroprotection against cerebral ischemic stroke
